a 15-methylhexadecanoyl-[acp] (cpd48431) in ModelSEED biochemistry

formula C31H58N3O9PR2S, charge 0; SMILES *[NH2+][C@@H](COP(=O)([O-])OCC(C)(C)[C@@H](O)C(=O)NCCC(=O)NCCSC(=O)CCCCCCCCCCCCCC(C)C)C(*)=O

Synonyms: a 15-methylhexadecanoyl-[acyl-carrier-protein]

MetaCyc 15-Methylhexadecanoyl-ACPs

Consumed in:
- H2O + a 15-methylhexadecanoyl-[acp] <=> H+ + ACP + 15-methyl-hexadecanoate (rxn57621)
- NAD + a 15-methylhexadecanoyl-[acp] <=> NADH + H+ + a (2E)-15-methylhexadec-2-enoyl-[acp] (rxn57958)
- NADP + a 15-methylhexadecanoyl-[acp] <=> NADPH + H+ + a (2E)-15-methylhexadec-2-enoyl-[acp] (rxn58241)